A lipid-related gene of Arabidopsis thaliana (LIPID MAPS Proteome Database).

EC Number: 3.6.3.44
Summary: encodes a multidrug resistance-associated protein that is MgATP-energized glutathione S-conjugate pump. The expression of this gene is upregulated by herbicide safeners such as benoxacor and fenclorim.
Biophysicochemical Properties: Kinetic parameters: KM=750 uM for E(2)17betaG (at pH 8.0 and 25 degrees Celsius) {ECO:0000269 PubMed:11115509, ECO:0000269 PubMed:9490749}; KM=240 uM for E(2)17betaG (with 100 uM DNP-GS at pH 8.0 and 25 degrees Celsius) {ECO:0000269 PubMed:11115509, ECO:0000269 PubMed:9490749}; KM=4.7 uM for E(2)17betaG (with 500 uM GSH at pH 8.0 and 25 degrees Celsius) {ECO:0000269 PubMed:11115509, ECO:0000269 PubMed:9490749}; KM=66 uM for DNP-GS (at pH 8) {ECO:0000269 PubMed:11115509, ECO:0000269 PubMed:9490749}; KM=20 uM for DNP-GS (with 100 uM E(2)17betaG at pH 8 and 25 degrees Celsius) {ECO:0000269 PubMed:11115509, ECO:0000269 PubMed:9490749}; KM=73 uM for GSSG (at pH 8) {ECO:0000269 PubMed:11115509, ECO:0000269 PubMed:9490749}; KM=75 uM for MOC-GS (at pH 8) {ECO:0000269 PubMed:11115509, ECO:0000269 PubMed:9490749}; KM=15 uM for Bn-NCC-1 (at pH 8) {ECO:0000269 PubMed:11115509, ECO:0000269 PubMed:9490749}; Vmax=8.8 nmol/min/mg enzyme with E(2)17betaG as substrate (at pH 8.0 and 25 degrees Celsius) {ECO:0000269 PubMed:11115509, ECO:0000269 PubMed:9490749}; Vmax=11.5 nmol/min/mg enzyme with E(2)17betaG as substrate (with 100 uM DNP-GS at pH 8.0 and 25 degrees Celsius) {ECO:0000269 PubMed:11115509, ECO:0000269 PubMed:9490749}; Vmax=33 nmol/min/mg enzyme with E(2)17betaG as substrate (with 500 uM GSH at pH 8.0 and 25 degrees Celsius) {ECO:0000269 PubMed:11115509, ECO:0000269 PubMed:9490749}; Vmax=2 nmol/min/mg enzyme with DNP-GS as substrate (at pH 8 and 25 degrees Celsius) {ECO:0000269 PubMed:11115509, ECO:0000269 PubMed:9490749}; Vmax=1.8 nmol/min/mg enzyme with DNP-GS as substrate (with 100 uM E(2)17betaG at pH 8 and 25 degrees Celsius) {ECO:0000269 PubMed:11115509, ECO:0000269 PubMed:9490749}; Vmax=3.8 nmol/min/mg enzyme with GSSG as substrate (at pH 8) {ECO:0000269 PubMed:11115509, ECO:0000269 PubMed:9490749}; Vmax=13.6 nmol/min/mg enzyme with MOC-GS as substrate (at pH 8) {ECO:0000269 PubMed:11115509, ECO:0000269 PubMed:9490749}; Vmax=6.3 nmol/min/mg enzyme with Bn-NCC-1 as substrate (at pH 8) {ECO:0000269 PubMed:11115509, ECO:0000269 PubMed:9490749};
Catalytic Activity: ATP + H(2)O + xenobiotic(In) = ADP + phosphate + xenobiotic(Out).
Enzyme Regulation: Reciprocal promotion of DNP-GS and E(2)17betaG uptake. E(2)17betaG uptake is also stimulated by GSH and S-methyl- glutathione (S-methyl-GS), and, to a lower extent, by GSSG and C3G-GS. Metolachlor-GS and decyl-GS slightly inhibit E(2)17betaG uptake. {ECO:0000269 PubMed:11115509}.
Function: Pump for glutathione S-conjugates. Mediates the transport of S-conjugates such as GSH, S-(2,4-dinitrophenyl)- glutathione (DNP-GS), GSSG, cyanidin 3-glucoside-GS (C3G-GS) and metolachlor-GS (MOC-GS), glucuronides such as 17-beta-estradiol 17-(beta-D-glucuronide) (E(2)17betaG), and of the chlorophyll catabolite such as B.napus nonfluorescent chlorophyll catabolite (Bn-NCC-1). {ECO:0000269 PubMed:11115509, ECO:0000269 PubMed:9490749}.
Induction: By 1-chloro-2,4-dinitrobenzene (CDNB). {ECO:0000269 PubMed:9271206}.
Similarity: Belongs to the ABC transporter superfamily. ABCC family. Conjugate transporter (TC 3.A.1.208) subfamily. {ECO:0000305}.
Similarity: Contains 2 ABC transmembrane type-1 domains. {ECO:0000255 PROSITE-ProRule:PRU00441}.
Similarity: Contains 2 ABC transporter domains. {ECO:0000255 PROSITE-ProRule:PRU00434}.
Subcellular Location: Vacuole membrane {ECO:0000305}; Multi-pass membrane protein {ECO:0000255 PROSITE-ProRule:PRU00441}. Note=Tonoplast. {ECO:0000269 PubMed:11115509}.
Subunit: Interacts with FKBP42/TWD1 and probably with calmodulin (CaM). {ECO:0000269 PubMed:15133126}.
Tissue Specificity: Ubiquitous, at low levels. {ECO:0000269 PubMed:12430019, ECO:0000269 PubMed:9490749}.
Reactome pathways: Arachidonic acid metabolism; Cobalamin (Cbl, vitamin B12) transport and metabolism; Metabolism of water-soluble vitamins and cofactors; Synthesis of Leukotrienes (LT) and Eoxins (EX)
GO function: (+)-abscisic acid D-glucopyranosyl ester transmembrane transporter activity (IDA); ATP binding (IEA); ATPase activity, coupled to transmembrane movement of substances (IDA)
GO process: (+)-abscisic acid D-glucopyranosyl ester transmembrane transport (IDA)
GO component: integral component of membrane (IEA); plant-type vacuole (IDA); vacuolar membrane (IDA); vacuole (IDA); Fxenobiotic-transporting ATPase activity (IEA)
Domains: AAA+ ATPase domain; ABC transporter type 1, transmembrane domain; ABC transporter, conserved site; ABC_transporter-like; P-loop containing nucleoside triphosphate hydrolase

Together, these records describe MRP2, ABC transporter C family member 2 (Arabidopsis thaliana).